Complex: Foxh1-Nkx2-5 complex
Organism: Mus musculus
Source: CORUM 5.0

Subunits:
Foxh1
Nkx2-5